Reaction: sulfur + (indol-3-yl)acetonitrile + sulfate = (Z)-(indol-3-yl)-N-(sulfonatooxy)methanimidothioate
Mass and charge balanced.

The same reaction in each source database:
- MetaCyc: (indol-3-yl)-N-(sulfonatooxy)methanimidothioate => (indol-3-yl)acetonitrile + sulfate + sulfur(0)
- Rhea: (Z)-(indol-3-yl)-N-(sulfonatooxy)methanimidothioate = (indol-3-yl)acetonitrile + sulfur + sulfate

Names: thiohydroximate-O-sulfate sulfate/sulfur-lyase (nitrile-forming)
EC numbers: 4.8.1.5 (thiohydroximate-O-sulfate sulfate/sulfur-lyase (nitrile-forming))
Source identifiers: MetaCyc RXNQT-4351, Rhea 76227
MetaNetX MNXR123860
